Organism: Shewanella sp. (strain MR-7)

Member: Phosphate acyltransferase, gene plsX (Shewmr7_2469), UniProt Q0HTV1, EC 2.3.1.274
  a fatty acyl-[ACP] + phosphate = an acyl phosphate + holo-[ACP] [RHEA:42292]
  Location: Cytoplasm
  Evidence for the pathway: by sequence model
Member: Glycerol-3-phosphate acyltransferase, gene plsY (Shewmr7_2985), UniProt Q0HSD6, EC 2.3.1.275
  an acyl phosphate + sn-glycerol 3-phosphate = a 1-acyl-sn-glycero-3-phosphate + phosphate [RHEA:34075]
  Location: Cell inner membrane; Multi-pass membrane protein
  Evidence for the pathway: by sequence model

Pathway: phospholipid metabolism (lipid metabolism) in Shewanella sp. (strain MR-7).
